Glutaminolysis and Cancer (SMP0002298, PW002366)

Organism: Homo sapiens
Category: Metabolite Pathway / Disease

Description
The glutaminolysis pathway catabolizes glutamine to generate ATP and lactate. Glutamine not only provides a major substrate for respiration but also for the synthesis of other macromolecules, such as nucleotides, proteins and hexosamines. It also macromolecule biosynthesis, glutaminolysis also has an important role in regulating redox balance, mTOR signaling, apoptosis and autophagy. High extracellular glutamine concentrations stimulate tumor growth and are essential for cell transformation. The transportation of glutamine in and out regulates mTOR activation to coordinate cell growth and proliferation. Glutaminolysis is a series of biochemical reactions by which glutamine is degraded into glutamate, aspartate, CO2, pyruvate, lactate, alanine and citrate. Glutamine is imported through ASCT2 and SN2, once inside the cell, it can be deaminated into glutamate. Glutamate is converted into Oxoglutaric acid which then is incorporated into the TCA cycle. Once it reaches malic acid, it is transported outside the mitochondria and transformed into pyruvic acid and lactate. The oxoglutaric acid can also be transformed into citric acid which then gets turned into acetyl coa and get incorporated into the lipid synthesis

Reactions
1. Transport: L-Glutamine [Extracellular Space] => L-Glutamine [Cytoplasm]; transporter: Neutral amino acid transporter B(0) (SLC1A5)
2. Transport: L-Glutamine [Cytosol] => L-Glutamine [Mitochondrion]; transporter: Glutamine transporter, mitochondrial (SLC1A4, SLC38A5, MYCBP)
3. Transport: L-Glutamine [Cytosol] + L-Leucine [Extracellular Space] => L-Glutamine [Extracellular Space] + L-Leucine [Cytosol]; transporter: Y+L amino acid transporter 1 (SLC7A7)
4. L-Glutamine => L-Glutamic acid + Ammonia; catalyst: Glutaminase liver isoform, mitochondrial (GLS2)
5. L-Glutamic acid + NAD => Hydrogen ion + NADH + Oxoglutaric acid; catalyst: Glutamate dehydrogenase 1, mitochondrial (GLUD1)
6. Oxoglutaric acid + Carbon dioxide => Citric acid; catalyst: Aconitate hydratase, mitochondrial (ACO2), Isocitrate dehydrogenase [NADP], mitochondrial (IDH2)
7. Citric acid <=> Water + cis-Aconitic acid; catalyst: Aconitate hydratase, mitochondrial (ACO2); EC 4.2.1.3; in Mitochondrion
8. Water + cis-Aconitic acid <=> Isocitric acid; catalyst: Aconitate hydratase, mitochondrial (ACO2); EC 4.2.1.3; in Mitochondrion
9. Isocitric acid + NAD => Carbon dioxide + Oxoglutaric acid + NADH + Hydrogen Ion; catalyst: Isocitrate dehydrogenase (IDH3G, IDH3B, IDH3A); EC 1.1.1.41; in Mitochondrial Matrix
10. Coenzyme A + Oxoglutaric acid + NAD => Succinyl-CoA + Carbon dioxide + NADH + Hydrogen Ion; catalyst: Oxoglutarate dehydrogenase complex (DHTKD1, DLST, DLD); EC 1.2.4.2; in Mitochondrial Matrix
11. Succinyl-CoA + Phosphate + Guanosine diphosphate <=> Succinic acid + Coenzyme A + Guanosine triphosphate; catalyst: Succinyl-CoA ligase (SUCLG2, SUCLG1); in Mitochondrial Matrix
12. Succinic acid + Coenzyme Q10 + FAD <=> Fumaric acid + FADH + QH2; catalyst: mutant succinate dehydrogenase (SDHA, SDHD, SDHB, SDHC); EC 1.3.5.1
13. Coenzyme A + Citric acid + Adenosine triphosphate => Adenosine diphosphate + Oxalacetic acid + Acetyl-CoA; catalyst: ATP-citrate synthase (ACLY); EC 2.3.3.8
14. L-Glutamic acid + Oxalacetic acid => Oxoglutaric acid + L-Aspartic acid; catalyst: Aspartate aminotransferase, mitochondrial (GOT2)
15. Acetyl-CoA + Water + Oxalacetic acid => Coenzyme A + Citric acid; catalyst: Citrate synthase, mitochondrial (CS); EC 2.3.3.1; in Mitochondrial Matrix
16. L-Malic acid + NAD <=> Oxalacetic acid + NADH + Hydrogen Ion; in Mitochondrial Matrix
17. L-Malic acid + NADP => Hydrogen Ion + Pyruvic acid + Carbon dioxide + NADPH; catalyst: NADP-dependent malic enzyme (ME1)
18. Transport: Pyruvic acid [Cytosol] => Pyruvic acid [Mitochondrial Matrix]; transporter: Mitochondrial pyruvate carrier 1 (MPC1)
19. Pyruvic acid + Adenosine triphosphate + Hydrogen carbonate => Oxalacetic acid + Phosphate + Adenosine diphosphate; catalyst: Pyruvate carboxylase, mitochondrial (PC); EC 6.4.1.1; in Mitochondrial Matrix
20. NADH + Hydrogen Ion + Pyruvic acid => L-Lactic acid + NAD; catalyst: L-lactate dehydrogenase A chain (LDHA)
21. Transport: L-Lactic acid [Cytosol] => L-Lactic acid [Extracellular Space]; transporter: Monocarboxylate transporter 1 (SLC16A1)
22. Pyruvic acid + Coenzyme A + NAD => Acetyl-CoA + Carbon dioxide + NADH; catalyst: Pyruvate dehydrogenase complex (DLAT, PDHB, DLD, PDHA1); EC 1.2.4.1; in Mitochondrial Matrix
23. L-Glutamic acid + Pyruvic acid => Oxoglutaric acid + L-Alanine; catalyst: glutamate-pyruvate aminotransferase (yfbQ, yfdZ); EC 2.6.1.2
24. L-Malic acid <=> Fumaric acid + Water; catalyst: Fumarate hydratase, mitochondrial (FH); EC 4.2.1.2; in Mitochondrial Matrix

Linked pathways
Glycolysis (SMP0000040) via Pyruvic acid; Mitochondrial Electron Transport Chain (SMP0000355) via FADH

Proteins
Mitochondrial pyruvate carrier 1 (MPC1, Q9Y5U8); Succinate dehydrogenase [ubiquinone] flavoprotein subunit, mitochondrial (SDHA, P31040); Aspartate aminotransferase, mitochondrial (GOT2, P00505); Isocitrate dehydrogenase [NADP], mitochondrial (IDH2, P48735); Sodium-coupled neutral amino acid transporter 5 (SLC38A5, Q8WUX1); Succinate dehydrogenase [ubiquinone] cytochrome b small subunit, mitochondrial (SDHD, O14521); Uncharacterized aminotransferase yfbQ (yfbQ, P0A959); Succinate dehydrogenase cytochrome b560 subunit, mitochondrial (SDHC, Q99643); Pyruvate dehydrogenase E1 component subunit beta, mitochondrial (PDHB, P11177); ATP-citrate synthase (ACLY, P53396); Neutral amino acid transporter B(0) (SLC1A5, Q15758); Pyruvate carboxylase, mitochondrial (PC, P11498); Aconitate hydratase, mitochondrial (ACO2, Q99798); Glutaminase liver isoform, mitochondrial (GLS2, Q9UI32); C-Myc-binding protein (MYCBP, Q99417); Dihydrolipoyllysine-residue succinyltransferase component of 2-oxoglutarate dehydrogenase complex, mitochondrial (DLST, P36957); Glutamate dehydrogenase 1, mitochondrial (GLUD1, P00367); Succinyl-CoA ligase [GDP-forming] subunit beta, mitochondrial (SUCLG2, Q96I99); Succinyl-CoA ligase [ADP/GDP-forming] subunit alpha, mitochondrial (SUCLG1, P53597); Isocitrate dehydrogenase [NAD] subunit alpha, mitochondrial (IDH3A, P50213); Isocitrate dehydrogenase [NAD] subunit gamma, mitochondrial (IDH3G, P51553); Isocitrate dehydrogenase [NAD] subunit beta, mitochondrial (IDH3B, O43837); Fumarate hydratase, mitochondrial (FH, P07954); NADP-dependent malic enzyme (ME1, P48163); L-lactate dehydrogenase A chain (LDHA, P00338); Y+L amino acid transporter 1 (SLC7A7, Q9UM01); Probable 2-oxoglutarate dehydrogenase E1 component DHKTD1, mitochondrial (DHTKD1, Q96HY7); Monocarboxylate transporter 1 (SLC16A1, P53985); Neutral amino acid transporter A (SLC1A4, P43007); Pyruvate dehydrogenase E1 component subunit alpha, somatic form, mitochondrial (PDHA1, P08559); Citrate synthase, mitochondrial (CS, O75390); Dihydrolipoyllysine-residue acetyltransferase component of pyruvate dehydrogenase complex, mitochondrial (DLAT, P10515); Dihydrolipoyl dehydrogenase, mitochondrial (DLD, P09622); Succinate dehydrogenase [ubiquinone] iron-sulfur subunit, mitochondrial (SDHB, P21912); Uncharacterized aminotransferase yfdZ (yfdZ, P77434)

Metabolites
Acetyl-CoA; Adenosine diphosphate; Adenosine triphosphate; Ammonia; Carbon dioxide; Citric acid; Coenzyme A; Coenzyme Q10; FAD; FADH; Fumaric acid; Guanosine diphosphate; Guanosine triphosphate; Hydrogen Ion; Hydrogen carbonate; Hydrogen ion; Isocitric acid; L-Alanine; L-Aspartic acid; L-Glutamic acid; L-Glutamine; L-Lactic acid; L-Leucine; L-Malic acid; NAD; NADH; NADP; NADPH; Oxalacetic acid; Oxoglutaric acid; Phosphate; Pyruvic acid; QH2; Succinic acid; Succinyl-CoA; Water; cis-Aconitic acid

References
PMID 26592449, PMID 22750268, PMID 28301735, PMID 25964345, PMID 1542694, PMID 7622061, PMID 14702039, PMID 8268217, PMID 8076640, PMID 8406489, PMID 3693355, PMID 3278312, PMID 19526370, PMID 20693550